Drug: Inositol niacinate (USAN)
KEGG drug D01813
Also called: Inositol nicotinate (INN); Inositol hexanicotinate (JAN); Palohex (TN)

## Properties
Formula: C42H30N6O12
Exact mass: 810.1922
Mol weight: 810.72

## Efficacy
Vasodilator (peripheral)

## Classification
Anatomical Therapeutic Chemical (ATC) classification > C CARDIOVASCULAR SYSTEM > C04 PERIPHERAL VASODILATORS > C04A PERIPHERAL VASODILATORS > C04AC Nicotinic acid and derivatives > C04AC03 Inositol nicotinate
Risk category of Japanese OTC drugs > Third-class OTC drugs > Inorganic and organic chemicals > Inositol hexanicotinate

## Comment
ATC code: C04AC03

## Cross-references
CAS: 6556-11-2
PubChem: 7848875
LigandBox: D01813
NIKKAJI: J3.420G
